MNXR188083: Ectoine exchange

Reaction: Ectoine [side 1] = Ectoine [side 2]
Mass and charge balanced. Transport between compartments.
Compounds:
- Ectoine (MNXM1101176; biggM:ectoine)

The same reaction in each source database:
- BiGG EX_ectoine_e (Ectoine exchange): Ectoine C6H12N2O2 [model boundary] = Ectoine C6H12N2O2 [extracellular]
